# Calcidiol + Oxygen + 2 Reduced ferredoxin + 2 H+ <=> Calcitriol + 2 Oxidized ferredoxin + H2O
KEGG reaction R11459

## Equation
Calcidiol + Oxygen + 2 Reduced ferredoxin + 2 H+ <=> Calcitriol + 2 Oxidized ferredoxin + H2O

## Compounds
* H2O (C00001, H2O)
* Oxygen (C00007, O2)
* H+ (C00080, H)
* Reduced ferredoxin (C00138)
* Oxidized ferredoxin (C00139)
* Calcidiol (C01561, C27H44O2)
* Calcitriol (C01673, C27H44O3)

## Substrate-product pairs
* Calcidiol / Calcitriol (RC00723)

## Pathways
* Steroid biosynthesis (map00100)
* Metabolic pathways (map01100)

## Enzymes
* vitamin D 1,25-hydroxylase (EC 1.14.15.22)

## Orthologs
* vitamin D 1,25-hydroxylase (CYP105A1, K21146)

## Cross-references
* RHEA: 50703
